MNXR195454: Heme Transport by ABCg2

Reaction: H(+) [side 1] + heme b [side 2] + ADP [side 1] + phosphate [side 1] = heme b [side 1] + ATP [side 1] + H2O [side 1]
Mass and charge balanced. Transport between compartments.
Compounds:
- H(+) (MNXM1; mnx:PROTON), H, charge 1, SMILES [H+]
- heme b (MNXM249; chebi:60344), C34H30FeN4O4, charge -2, SMILES C=CC1=C(C)C2=CC3=C(C=C)C(C)=C4C=C5C(C)=C(CCC(=O)[O-])C6=[N+]5[Fe-2]5(N7C(=CC1=[N+]25)C(C)=C(CCC(=O)[O-])C7=C6)N43
- ADP (MNXM40333; chebi:456216), C10H12N5O10P2, charge -3, SMILES NC1=NC=NC2=C1N=CN2[C@@H]1O[C@H](COP(=O)([O-])OP(=O)([O-])[O-])[C@@H](O)[C@H]1O
- phosphate (MNXM9; chebi:43474), HO4P, charge -2, SMILES [H]OP(=O)([O-])[O-]
- ATP (MNXM3; chebi:30616), C10H12N5O13P3, charge -4, SMILES NC1=NC=NC2=C1N=CN2[C@@H]1O[C@H](COP(=O)([O-])OP(=O)([O-])OP(=O)([O-])[O-])[C@@H](O)[C@H]1O
- H2O (WATER; mnx:WATER), H2O, charge 0, SMILES [H]O[H]
EC numbers: 3.6.3.41 (Transferred entry: 7.6.2.5)

The same reaction in each source database:
- BiGG PHEMEABCte (Heme Transport by ABCg2): ADP C10H12N5O10P2 [cytosol] + H+ [cytosol] + Phosphate [cytosol] + Protoheme C34H30FeN4O4 [extracellular] = ATP C10H12N5O13P3 [cytosol] + H2O H2O [cytosol] + Protoheme C34H30FeN4O4 [cytosol]
- BiGG PHEMEabcpp (Protoheme transport via ABC system (periplasm)): ADP C10H12N5O10P2 [cytosol] + H+ [cytosol] + Phosphate [cytosol] + Protoheme C34H30FeN4O4 [periplasm] = ATP C10H12N5O13P3 [cytosol] + H2O H2O [cytosol] + Protoheme C34H30FeN4O4 [cytosol]
- MetaCyc TRANS-RXN-1540 (heme export): protoheme [inside] + ATP [inside] + H2O [inside] => protoheme [outside] + ADP [inside] + phosphate [inside] + H+ [inside]
